Working model for ura6 mutants fluorinated prodrug resistance
URA6 mutations provide an alternative mechanism for 5-FOA resistance in Saccharomyces cerevisiae. Joseph O. Armstrong, et al. bioRxiv. 2024 Jun 05;NA(NA). PMC11185726, F3

A) The de novo pyrimidine synthesis and salvage pathway in the WT cells. The production of F-UTP and F-CTP leads to cell death. B) The de novo pyrimidine synthesis and salvage pathway in ura6 mutant cells at 30°C. We propose that missense mutations can reduce Ura6 activity, leading to the build-up of UMP in the cells. A reduction in UMP kinase activity could enable these mutants to generate enough UTP and CTP for the cells to survive, but avoid producing enough F-UTP and F-CTP to lead to cell death

Candidate Homo sapiens genes, from OCR of the figure and alias matching: OMP
